# GABA permease (BAT1, UniProt Q9ZU50)

Organism: Arabidopsis thaliana

## Function
GABA permease, belonging to the APC Family of transport proteins, transports GABA from the cytosol into the mitochondria matrix.

## Transport
γ-Aminobutyric acid: Cytosol => Mitochondrial Matrix; transporter in Mitochondrial Inner Membrane